A drug group

[Class]
Hormonal agent
DG01961  Prostaglandin derivative

This drug group is Prostaglandin F derivative.
KEGG drug group DG01960

[Members]
Dinoprost
D00081  Dinoprost (JP19/USAN/INN)  <JP>
D01352  Dinoprost tromethamine (JAN/USP)
Carboprost
D02343  Carboprost (USAN/INN)
D00682  Carboprost tromethamine (USP)  <US>
D03399  Carboprost methyl (USAN)
D00356  Latanoprost (JAN/USP/INN)  <JP/US>
Unoprostone
D08661  Unoprostone (INN)
D01452  Isopropyl unoprostone (JAN)  <JP>
Bimatoprost
D02724  Bimatoprost (JAN/USAN/INN)  <JP/US>
D12599  Bimatoprost grenod (USAN)
D01964  Travoprost (JAN/USP/INN)  <JP/US>
D06274  Tafluprost (JAN/USAN/INN)  <JP/US>
D10441  Latanoprostene bunod (USAN/INN)  <US>
D12617  Sepetaprost (JAN/INN)  <JP>
D02719  Rosaprostol (INN)
D08591  Tiaprost (INN)
